# octanoyl-CoA:2-aminobenzoylacetate octanoyltransferase
KEGG reaction R11590

Equation:
1-(2-Aminophenyl)decane-1,3-dione <=> 2-Heptyl-4(1H)-quinolone + H2O

Compounds:
- H2O (C00001, H2O)
- 2-Heptyl-4(1H)-quinolone (C20643, C16H21NO)
- 1-(2-Aminophenyl)decane-1,3-dione (C21490, C16H23NO2)

Pathways:
- Phenazine biosynthesis (map00405)
- Biosynthesis of secondary metabolites (map01110)

Enzymes:
- 2-heptyl-4(1H)-quinolone synthase (EC 2.3.1.230)

Orthologs:
- 2-heptyl-4(1H)-quinolone synthase subunit PqsB (pqsB, K18001)
- 2-heptyl-4(1H)-quinolone synthase subunit PqsC (pqsC, K18002)

Comment:
- multi-step reaction

Cross-references:
- RHEA: 50411
